Organism: Homo sapiens

Regulation collected from pathway and interaction resources:
1. TGFBR1 (TGF-beta receptor type-1) activates [this gene product] [Cui2007, NetPath, SignaLink3, Wang; PMID 7566156, 23331499, 9813058]
2. TGFBR2 (TGF-beta receptor type-2) activates [this gene product] [CancerCellMap, Cui2007, HPRD, NetPath, PhosphoPoint, SPIKE, Wang; PMID 7566156, 11781097]
3. Signalling regulators without a cited paper, each activates [this gene product]: EIF5, MLST8, MTOR, RPTOR [Wang]; USP6NL [Cui2007, Wang]
4. Transcription factors without a cited paper, each regulates transcription of [this gene product]: AR [DoRothEA-reviews, DoRothEA confidence A]
5. Binding partners, no direction known: EIF3A [BioGRID, HINT, HPRD, IntAct, SPIKE, Wang; PMID 8995409, 17353931, 33961781, 35271311, 17145710]; EIF3B [HINT, HPRD, IntAct, SPIKE, Wang; PMID 14688252, 18628297, 32883864, 33961781, 35271311, 38287194]; EIF3C [HINT, Wang; PMID 33961781, 35271311]; EIF3D [HINT, InnateDB, Wang; PMID 33961781, 35271311, 18628297]; EIF3E [HINT, Wang; PMID 33961781, 35271311]; EIF3G [DIP, HINT, IntAct, Lit-BM-17, SPIKE, Wang; PMID 18599441, 17094969, 33961781, 35271311, 26186194]; EIF3H [HINT, Wang; PMID 19615732, 33961781, 35271311]; EIF3J [HINT, SPIKE, Wang; PMID 14688252, 33961781, 17145710]; EIF3K [HINT, Wang; PMID 33961781, 35271311]; EIF3L [HINT, Wang; PMID 33961781, 35271311]; EIF3M [HINT, Wang; PMID 33961781, 35271311]; TGFB1 [HPRD, SPIKE; PMID 9813058, 16189514]

Intercellular roles and location: intracellular
NetPath pathways: Transforming growth factor beta (TGF-beta) receptor
SignaLink pathways: TGF

Target: EIF3I
Identifier: Q13347
Protein name: Eukaryotic translation initiation factor 3 subunit I